Organism: Homo sapiens

Complexes listed under this subunit:
[this subunit] x2 [PDB; PDB:2oct, PDB:4n6v]

Subunit: CSTB